MNXR199959: reaction in the MetaNetX namespace

Reaction: (2Z)-2-hydroxypenta-2,4-dienoate (MNXM1364412) + H(+) (MNXM1) + 2,4-dihydroxybenzoate (MNXM734541) = 2-hydroxy-6-oxo-6-(2,4-dihydroxyphenyl)-hexa-2,4-dienoate (MNXM1559849) + H2O (WATER)
Mass and charge balanced.
Compounds:
- (2Z)-2-hydroxypenta-2,4-dienoate (MNXM1364412; chebi:67152), C5H5O3, charge -1, SMILES C=C/C=C(\O)C(=O)[O-]
- H(+) (MNXM1; mnx:PROTON), H, charge 1, SMILES [H+]
- 2,4-dihydroxybenzoate (MNXM734541; chebi:231556), C7H5O4, charge -1, SMILES O=C([O-])C1=C(O)C=C(O)C=C1
- 2-hydroxy-6-oxo-6-(2,4-dihydroxyphenyl)-hexa-2,4-dienoate (MNXM1559849; metacycM:CPD-25909), C12H9O6, charge -1, SMILES O=C(/C=C/C=C(\O)C(=O)[O-])C1=C(O)C=C(O)C=C1
- H2O (WATER; mnx:WATER), H2O, charge 0, SMILES [H]O[H]
EC numbers: 3.7.1

The same reaction in each source database:
- MetaCyc RXN-23306: 2-hydroxy-6-oxo-6-(2,4-dihydroxyphenyl)-hexa-2,4-dienoate + H2O => 2,4-dihydroxybenzoate + (2Z)-2-hydroxypenta-2,4-dienoate + H+
